Receptor: FZD10
Organism: Homo sapiens
Protein name: Frizzled-10

Ligands in cell-cell communication lists:
1. WNT7B (Protein Wnt-7b): listed by Baccin 2019 (via LIANA), CellCall (via LIANA), CellPhoneDB (via LIANA), CellTalkDB, ConnectomeDB2025, EMBRACE (via LIANA), HPMR (via LIANA), LRdb, NicheNet v1, NicheNet v2, OmniPath ligrecextra, Pavlicev 2017, Qiao 2014, Ramilowski 2015, connectomeDB2020, iTALK; secreted ligand; inferred from the human pair; literature supported; stimulation; PMID 26198319, 32196115, 32103204, 15923619, 29844390
2. WNT7A (Protein Wnt-7a): listed by Baccin 2019 (via LIANA), CellCall (via LIANA), CellTalkDB, ConnectomeDB2025, EMBRACE (via LIANA), LRdb, NicheNet v1, NicheNet v2, OmniPath ligrecextra, Pavlicev 2017, Ramilowski 2015, connectomeDB2020, iTALK; secreted ligand; literature supported; predicted; stimulation; PMID 26198319, 32196115, 18567805, 12857724
3. MYOC (Myocilin): listed by Baccin 2019 (via LIANA), Cellinker (via LIANA), ConnectomeDB2025, EMBRACE (via LIANA), LIANA consensus, LRdb, NicheNet v2, OmniPath ligrecextra, Ramilowski 2015, connectomeDB2020, iTALK; secreted ligand; literature supported; PMID 19188438
4. WNT11 (Protein Wnt-11): listed by CellCall (via LIANA), CellChatDB (via LIANA), CellChatDB v2, ConnectomeDB2025, LIANA consensus, OmniPath ligrecextra; ncWNT signalling; secreted signaling; KEGG: hsa04310; stimulation; PMID 29717114
5. WNT5A (Protein Wnt-5a): listed by CellCall (via LIANA), CellChatDB (via LIANA), CellChatDB v2, LIANA consensus, OmniPath ligrecextra; ncWNT signalling; secreted signaling; KEGG: hsa04310; stimulation
6. WNT5B (Protein Wnt-5b): listed by CellCall (via LIANA), CellChatDB (via LIANA), CellChatDB v2, NicheNet v2, OmniPath ligrecextra; ncWNT signalling; secreted signaling; KEGG: hsa04310; stimulation
7. WNT3A (Protein Wnt-3a): listed by CellCall (via LIANA), ConnectomeDB2025, NicheNet v1, connectomeDB2020; secreted ligand; predicted; PMID 24599775, 28733458
8. WNT9A (Protein Wnt-9a): listed by CellCall (via LIANA), ConnectomeDB2025, NicheNet v2, connectomeDB2020; secreted ligand; PMID 28733458
9. WNT9B (Protein Wnt-9b): listed by CellCall (via LIANA), ConnectomeDB2025, NicheNet v2, connectomeDB2020; secreted ligand; PMID 28733458
10. WNT1 (Proto-oncogene Wnt-1): listed by CellCall (via LIANA), ConnectomeDB2025, connectomeDB2020; secreted ligand; inferred from the human pair; PMID 24599775
11. WNT10A (Protein Wnt-10a): listed by ConnectomeDB2025, NicheNet v2; inferred from the human pair; PMID 29844390
12. D-Mannose: listed by MetaLinksDB; metabolite binding; score 608
13. L-Fucose: listed by MetaLinksDB; metabolite binding; score 608
14. Palmitoleic acid: listed by MetaLinksDB; metabolite binding; score 608
15. ROR1 (Inactive tyrosine-protein kinase transmembrane receptor ROR1): listed by OmniPath ligrecextra; stimulation
16. ROR2 (Tyrosine-protein kinase transmembrane receptor ROR2): listed by OmniPath ligrecextra; stimulation
17. RYK (Inactive tyrosine-protein kinase RYK): listed by OmniPath ligrecextra; stimulation
18. Sodium: listed by MetaLinksDB; metabolite binding; score 557
19. Sulfate: listed by MetaLinksDB; metabolite binding; score 499
20. WNT10B (Protein Wnt-10b): listed by NicheNet v2
21. WNT16 (Protein Wnt-16): listed by NicheNet v2
22. WNT2B (Protein Wnt-2b): listed by NicheNet v2
23. WNT3 (Proto-oncogene Wnt-3): listed by ConnectomeDB2025; PMID 28733458
24. WNT4 (Protein Wnt-4): listed by NicheNet v2
25. WNT6 (Protein Wnt-6): listed by NicheNet v2
26. WNT8A (Protein Wnt-8a): listed by NicheNet v2
27. WNT8B (Protein Wnt-8b): listed by NicheNet v2